Reaction: 3 hydroxynonanoic acid + ATP + CoA = 3 Hydroxynonanoyl CoA + diphosphate + AMP
Not balanced or not checked.

The same reaction in each source database:
- BiGG: AMP C10H12N5O7P + Diphosphate + 3 Hydroxynonanoyl CoA = ATP C10H12N5O13P3 + Coenzyme A + 3 hydroxynonanoic acid

Names: R 3 Hydroxyacid Acyl CoA Synthetase C90

Source identifiers: BiGG ACSPHAC90
MetaNetX MNXR154396
